A lipid-related gene of Macaca mulatta (LIPID MAPS Proteome Database).

The entry described above is MBTPS1, membrane-bound transcription factor peptidase, site 1 (Macaca mulatta).